Notch degradation signaling (C. elegans) ( Notch signaling pathway Diagram )

Organism: Caenorhabditis elegans
Source: INOH (Pathway Commons 12) MI0030009

References, PMID: 11818085

Steps in order:

(1) Phosphorylation reaction
Equation: NICD → NICD_p {phosphorylated}
Compartment: nucleus
Where:
  NICD: any of NOTCH1, NOTCH4, NOTCH2, NOTCH3
  NICD_p: any of NOTCH1, NOTCH4, NOTCH2, NOTCH3
References, PMID: 11818085, 12651094
Leads to: step 2

(2) Ubiquitination
Equation: NICD_p {phosphorylated} → NICD_Ub {ubiquitinated, phosphorylated}
Compartment: nucleus
Enzyme or catalyst: SCF ubiquitin ligase complex {form 4}
Where:
  NICD_Ub: any of NOTCH1, NOTCH4, NOTCH2, NOTCH3
  SCF ubiquitin ligase complex {form 4} = complex of Sel-10
References, PMID: 11818085, 9389650, 14986688, 12651094
Leads to: step 3

(3) Proteasome degradation
Equation: NICD_Ub {ubiquitinated, phosphorylated} → (degraded)
Compartment: nucleus
Enzyme or catalyst: 26S proteasome
References, PMID: 11818085

Participating genes (1): sel-10
Homo sapiens genes: NOTCH1, NOTCH2, NOTCH3, NOTCH4